Organism: Homo sapiens

Regulation collected from pathway and interaction resources:
1. FOXA1 (Hepatocyte nuclear factor 3-alpha) regulates transcription of [this gene product] [PAZAR, ReMap, DoRothEA confidence B; PMID 21572391]
2. Small molecules without a cited paper, each acts on [this gene product]: 60953 [CancerDrugsDB]

Intercellular roles and location: cell surface, cell surface ligand, extracellular, intracellular, ligand, plasma membrane, receptor, transmembrane, transmembrane predicted

Target: TENM4
Identifier: Q6N022
Protein name: Teneurin-4